Reaction: N(1)-[(S)-3-amino-3-carboxypropyl]agmatine + NADP(+) + H2O = H(+) + agmatine + L-aspartate 4-semialdehyde + NADPH
Mass and charge balanced.
Compounds:
- N(1)-[(S)-3-amino-3-carboxypropyl]agmatine (MNXM1410591; chebi:229577), C9H23N5O2, charge 2, SMILES NC(=[NH2+])NCCCC[NH2+]CC[C@H]([NH3+])C(=O)[O-]
- NADP(+) (MNXM5; chebi:58349), C21H25N7O17P3, charge -3, SMILES NC(=O)C1=CC=C[N+]([C@@H]2O[C@H](COP(=O)([O-])OP(=O)([O-])OC[C@H]3O[C@@H](N4C=NC5=C4N=CN=C5N)[C@H](OP(=O)([O-])[O-])[C@@H]3O)[C@@H](O)[C@H]2O)=C1
- H2O (WATER; mnx:WATER), H2O, charge 0, SMILES [H]O[H]
- H(+) (MNXM1; mnx:PROTON), H, charge 1, SMILES [H+]
- agmatine (MNXM328; chebi:58145), C5H16N4, charge 2, SMILES NC(=[NH2+])NCCCC[NH3+]
- L-aspartate 4-semialdehyde (MNXM361; chebi:537519), C4H7NO3, charge 0, SMILES [NH3+][C@@H](CC=O)C(=O)[O-]
- NADPH (MNXM738702; chebi:57783), C21H26N7O17P3, charge -4, SMILES NC(=O)C1=CN([C@@H]2O[C@H](COP(=O)([O-])OP(=O)([O-])OC[C@H]3O[C@@H](N4C=NC5=C4N=CN=C5N)[C@H](OP(=O)([O-])[O-])[C@@H]3O)[C@@H](O)[C@H]2O)C=CC1

The same reaction in each source database:
- KEGG: N1-[(S)-3-amino-3-carboxypropyl]agmatine + NADP+ + H2O <=> Agmatine + L-Aspartate 4-semialdehyde + NADPH + H+
- Rhea: N(1)-[(S)-3-amino-3-carboxypropyl]agmatine + NADP(+) + H2O = L-aspartate 4-semialdehyde + agmatine + NADPH + H(+)

Names: N1-[(S)-2-aminobutanoate]agmatine:NADP+ oxidoreductase (agmatine-forming); carboxyaminopropylagmatine dehydrogenase
EC numbers: 1.5.1.55 (carboxyaminopropylagmatine dehydrogenase)
Source identifiers: KEGG R13291, Rhea 78811
MetaNetX MNXR202905
